Organism: Zea mays (Maize)

Sub-pathway: (S)-malate from isocitrate
Step 2 of 2: Malate synthase, glyoxysomal, gene LIP, UniProt P49081, EC 2.3.3.9
  glyoxylate + acetyl-CoA + H2O = (S)-malate + CoA + H(+) [RHEA:18181]
  Cofactors: Mg(2+)
  Location: Glyoxysome

Pathway: glyoxylate cycle (carbohydrate metabolism) in Zea mays (Maize).
